# 2-halobenzoate 1,2-dioxygenase small subunit
KEGG ortholog K20808
Symbol: cbdB
EC: 1.14.12.13

Reactions catalysed:
  2-Chlorobenzoate + Oxygen + NADH <=> Cl- + Catechol + NAD+ + CO2 (R01033)

Pathways:
  Fluorobenzoate degradation (map00364)
  Microbial metabolism in diverse environments (map01120)
  Degradation of aromatic compounds (map01220)

Functional classification:
  Enzymes > 1. Oxidoreductases > 1.14  Acting on paired donors, with incorporation or reduction of molecular oxygen > 1.14.12  With NADH or NADPH as one donor, and incorporation of two atoms of oxygen into the other donor > 1.14.12.13  2-halobenzoate 1,2-dioxygenase

Cross-references:
  GO: 0018626

References:
  Haak B et al. Cloning, nucleotide sequence, and expression of the plasmid-encoded genes for the two-component 2-halobenzoate 1,2-dioxygenase from Pseudomonas cepacia 2CBS. J Bacteriol 177:667-75 (1995) PMID:7530709
